A compound

Properties
- Sequence: Glu Thr Thr Thr Gln Gly Pro Gly Val Leu Leu Pro Leu Pro Lys Gly Ala Cys Thr Gly Trp Met Ala Gly Ile Pro Gly His Pro Gly His Asn Gly Ala Pro Gly Arg Asp Gly Arg Asp Gly Thr Pro Asp Glu Lys Gly Glu Lys Gly Asp Pro Gly Leu Ile Gly Pro Lys Gly Asp Ile Gly Glu Thr Gly Val Pro Gly Ala Glu Gly Pro Arg Gly Phe Pro Gly Ile Gln Gly Arg Lys Gly Glu Pro Gly Glu Gly Ala Tyr Val Tyr Arg Ser Ala Phe Ser Val Gly Leu Glu Thr Tyr Val Thr Ile Pro Asn Met Pro Ile Arg Phe Thr Lys Ile Phe Tyr Asn Gln Gln Asn His Tyr Asp Gly Ser Thr Gly Lys Phe His Cys Asn Ile Pro Gly Leu Tyr Tyr Phe Ala Tyr His Ile Thr Val Tyr Met Lys Asp Val Lys Val Ser Leu Phe Lys Lys Asp Lys Ala Met Leu Phe Thr Tyr Asp Gln Tyr Gln Glu Asn Asn Val Asp Gln Ala Ser Gly Ser Val Leu Leu His Leu Glu Val Gly Asp Gln Val Trp Leu Gln Val Tyr Gly Glu Gly Glu Arg Asn Gly Leu Tyr Ala Asp Asn Asp Asn Asp Ser Thr Phe Thr Gly Phe Leu Leu Tyr His Asp Thr Asn
- Type: Peptide
- Organism: Homo sapiens

Classification
- Compounds with biological roles > Hormones and transmitters > Peptide hormones > this compound
- Bioactive peptides > Non-endocrine glands secretion peptides > Adipocytes secretion peptide

Name of this compound: Adiponectin
KEGG compound C18189

Cross-references
- PubChem: 96024405
